Organisms with evidence: Cannabis sativa
Source: PlantCyc 17.0

Reaction steps:
1. 2 H+ + hexanoyl-CoA + 3 malonyl-CoA => tetraketide 2-pyrone + 4 coenzyme A + 3 CO2 (EC 2.3.1)
   enzyme: olivetol synthase [Cannabis sativa], encoded by OLS; evidence: PMID 19454282. Note: A cDNA clone was isolated from the expanding leaves of Cannabis sativa. The cDNA was recombinantly expressed in E.coli and functionally characterized after purifcation by gel filtration. The gene named OLS was found to be a polyketide synthase that catalyzed the formation of two tetraketides; olivetol and tetrakide pyrone as well as a triketide pyrone.
2. hexanoyl-CoA + 2 malonyl-CoA + H2O => triketide 2-pyrone + 3 coenzyme A + 2 CO2 + OH- (EC 2.3.1)
   enzyme: olivetol synthase [Cannabis sativa], encoded by OLS; evidence: PMID 19454282. Note: A cDNA clone was isolated from the expanding leaves of Cannabis sativa. The cDNA was recombinantly expressed in E.coli and functionally characterized after purifcation by gel filtration. The gene named OLS was found to be a polyketide synthase that catalyzed the formation of two tetraketides; olivetol and tetrakide pyrone as well as a triketide pyrone.
   enzyme: 4-hydroxy-6-pentyl-2-pyrone synthase [Arabidopsis thaliana], encoded by PKSB (AT4G34850), PKSA (AT1G02050); evidence: PMID 20442277. Note: LAP5 (AT4G34850) and LAP6 (AT1G02050) belong to the type III polyketide synthase (PKS) superfamily. In vitro assay of the LAP5 and LAP6 recombinant proteins detected multiple enzyme activities, which however does not include naringenin chalcone synthase activity. The recombinant protein was shown to condense one molecule of 4-coumaroyl-CoA with 2 molecule of malonyl-CoA to form trans- and cis-bisnoryangonin. However bisnoryangonin has been reported as an enzymatic 'derailment' product (i.e., an incomplete biosynthetic product that detaches from the enzyme prior to completion of all the enzymatic steps). In addition, no presence of bisnoryangonin or its glycosides was detected in the Arabidopsis plants, indicating that bisnoryangonin is unlikely the in vivo physiological product of LAP5 and LAP6. The recombinant protein was also shown to catalyze condensation reactions using medium- and long-chain fatty acyl-CoA and malonyl-CoA as starter molecules, resulting in the formation of triketide (major products) and tetraketide (minor products) alpha-pyrone lipids. Again, pyrone lipids were not detected in Arabidopsis developing anthers, where LAP5 and LAP6 are supposed to express and function. As such, the physiological substrates and the biological functions of LAP5 and LAP6 remain unclear.
3. hexanoyl-CoA + 3 malonyl-CoA + 3 H+ => olivetol + 4 coenzyme A + 4 CO2 (EC 2.3.1)
   enzyme: olivetol synthase [Cannabis sativa], encoded by OLS; evidence: PMID 19454282. Note: A cDNA clone was isolated from the expanding leaves of Cannabis sativa. The cDNA was recombinantly expressed in E.coli and functionally characterized after purifcation by gel filtration. The gene named OLS was found to be a polyketide synthase that catalyzed the formation of two tetraketides; olivetol and tetrakide pyrone as well as a triketide pyrone.
   follows step 1

Genes (3): OLS, PKSB, PKSA

This is the pathway olivetol biosynthesis

Identifier: PWY-6295
Pathway class: Terpenophenolic Biosynthesis
Linked pathways: olivetol -> cannabinoid biosynthesis
Expected taxonomic range: Cannabis
References: PMID 19454282, 18854334

Summary:
olivetol is the carboxylated form of olivetolate, a polyketide precursor of cannabinoid biosynthesis. The polyketide enzyme responsible for olivetolate has not been identified yet. The above pathway describes the formation of olivetol. The authors of this study do not believe that it could be derived from olivetolate as no trace of olivetolate was found in the course of their study. The possibility of olivetol as another presursor route to the biosynthesis of alkylresorcinol cannabinoid moieties was explored. The enzyme responsible for the formation of olivetol has been identified and appears to form multiple products; olivetol, triketide 2-pyrone and tetraketide 2-pyrone [PMID 19454282]. Several PKS enzymes are present in the Cannabis sativa plants. The characteristic metabolites, cannabinoids and flavonoids are formed in the glandular trichomes of the bracts. The metabolites accumulate in the bracts during the reproductive stages and the various polyketide synthases such as chalcone synthase, stilbene synthase, phlorisovalerophenone synthase, isobutyrophenone synthase and olivetol synthase are also found in these anatomical structures [PMID 18854334].
